dld
Escherichia coli K-12 MG1655, RegulonDB 14.5

Location: 2222185-2223900, forward strand
Promoter sequences: the transcription start is the capital letter

Genes in order:
1. dld (b2133): quinone-dependent D-lactate dehydrogenase

Transcription units:
- dld; repressed by Nac; ends at a mapped terminator. Weak evidence.
